A KEGG ortholog group

## Reactions catalysed
  p-Coumaroyl-diketide-CoA + Feruloyl-CoA + H2O <=> Demethoxycurcumin + 2 CoA + CO2 (R08808)
  Feruloyl-diketide-CoA + Feruloyl-CoA + H2O <=> Curcumin + 2 CoA + CO2 (R08810)

## Pathways
  Stilbenoid, diarylheptanoid and gingerol biosynthesis (map00945)
  Biosynthesis of secondary metabolites (map01110)

## Functional classification
  KEGG Orthology (KO) > Brite Hierarchies > Protein families: metabolism > Polyketide biosynthesis proteins
  Enzymes > 2. Transferases > 2.3  Acyltransferases > 2.3.1  Transferring groups other than aminoacyl groups > 2.3.1.217  this ortholog
  Polyketide biosynthesis proteins > Polyketide synthase (PKS) > Type III PKS > Plant type

This ortholog is curcumin synthase.
KEGG ortholog K13234
Symbol: CURS1_2
EC: 2.3.1.217

## References
  Katsuyama Y et al. Curcuminoid biosynthesis by two type III polyketide synthases in the herb Curcuma longa. J Biol Chem 284:11160-70 (2009) doi:10.1074/jbc.M900070200
  Katsuyama Y et al. Identification and characterization of multiple curcumin synthases from the herb Curcuma longa. FEBS Lett 583:2799-803 (2009) doi:10.1016/j.febslet.2009.07.029
